Molybdopterin biosynthesis in Aspergillus fumigatus (strain CBS 144.89 / FGSC A1163 / CEA10) (Neosartorya fumigata)

Class: Cofactor biosynthesis

Member: Molybdopterin synthase catalytic subunit, gene cnxH, UniProt B0XYQ4, EC 2.8.1.12
  2 [molybdopterin-synthase sulfur-carrier protein]-C-terminal-Gly-aminoethanethioate + cyclic pyranopterin phosphate + H2O = molybdopterin + 2 [molybdopterin-synthase sulfur-carrier protein]-C-terminal Gly-Gly + 2 H(+) [RHEA:26333]
  Location: Cytoplasm
  Evidence for the pathway: by sequence model
Member: Adenylyltransferase and sulfurtransferase uba4, gene uba4, UniProt B0Y0P7, EC 2.7.7.80, 2.8.1.11
  [molybdopterin-synthase sulfur-carrier protein]-C-terminal Gly-Gly + ATP + H(+) = [molybdopterin-synthase sulfur-carrier protein]-C-terminal Gly-Gly-AMP + diphosphate [RHEA:43616]
  [molybdopterin-synthase sulfur-carrier protein]-C-terminal Gly-Gly-AMP + S-sulfanyl-L-cysteinyl-[cysteine desulfurase] + AH2 = [molybdopterin-synthase sulfur-carrier protein]-C-terminal-Gly-aminoethanethioate + L-cysteinyl-[cysteine desulfurase] + A + AMP + 2 H(+) [RHEA:48612]
  Cofactors: Zn(2+)
  Location: Cytoplasm, cytosol
  Function: Plays a central role in 2-thiolation of mcm(5)S(2)U at tRNA wobble positions of cytosolic tRNA(Lys), tRNA(Glu) and tRNA(Gln). Also essential during biosynthesis of the molybdenum cofactor. Acts by mediating the C-terminal thiocarboxylation of sulfur carriers urm1 and mocs2a. Its N-terminus first activates urm1 and mocs2a as acyl-adenylates (-COAMP), then the persulfide sulfur on the catalytic cysteine is transferred to urm1 and mocs2a to form thiocarboxylation (-COSH) of their C-terminus. The reaction probably involves hydrogen sulfide that is generated from the persulfide intermediate and that acts as a nucleophile towards urm1 and mocs2a. Subsequently, a transient disulfide bond is formed. Does not use thiosulfate as sulfur donor; nfs1 probably acting as a sulfur donor for thiocarboxylation reactions (By similarity).
  Evidence for the pathway: by sequence model
